EC 6.2.1.33, 4-chlorobenzoate---CoA ligase (SABIO-RK enzyme)
Other names: 4-chlorobenzoate:CoA ligase
Class: Ligases > Forming carbon-sulfur bonds > Acid--thiol ligases

Reactions measured:
- ATP + Coenzyme A + 4-Chlorobenzoate <-> Diphosphate + AMP + 4-Chlorobenzoyl-CoA
- ATP + Coenzyme A + 4-Bromobenzoate <-> Diphosphate + AMP + 4-Bromobenzoyl-CoA
- ATP + Coenzyme A + 4-Iodobenzoate <-> Diphosphate + AMP + 4-Iodobenzoyl-CoA
- ATP + Coenzyme A + Benzoate <-> Diphosphate + AMP + Benzoyl-CoA
- ATP + Coenzyme A + Toluate <-> Diphosphate + AMP + 4-Methylbenzoyl-CoA